6-phosphogluconate dehydrogenase, decarboxylating (PGD, UniProt P52209)

Organism: Homo sapiens
EC: 1.1.1.44
Copies in the complex: 2

Reactions catalysed
6-Phosphogluconic acid + NADP => D-Ribulose 5-phosphate + Carbon dioxide + NADPH

Function
Catalyzes the oxidative decarboxylation of 6-phosphogluconate to ribulose 5-phosphate and CO(2), with concomitant reduction of NADP to NADPH (By similarity).